# Cebpg (CCAAT/enhancer binding protein gamma)

Organism: Mus musculus
Source: TRRUST v2
Content: regulatory links found by sentence-based text mining and checked by hand

Repressed targets (2):
- Cebpa (CCAAT/enhancer binding protein alpha): PMID 7501458
- Cebpb (CCAAT/enhancer binding protein beta): PMID 7501458

Targets, direction not stated (1):
- Il6 (interleukin 6): PMID 12177065
